Protein export systems of Mycobacterium tuberculosis: novel targets for drug development?
Protein export systems of Mycobacterium tuberculosis: novel targets for drug development?. Meghan E Feltcher, et al. Future Microbiol. ;5:1581-1597. PMC3034451, F3

(A) The core components of the ESX-1 pathway are EccA1, EccB1, EccCa1, EccCb1, EccD1, EccE1 and MycP1. In the developing model of ESX export, C-terminal signal peptides of ESX-1 substrates (EspC and CFP-10) are recognized by cytoplasmic AAA ATPases (EccA1 and EccCb1). Through interactions with membrane components of the ESX-1 system, the ATPases are proposed to deliver these proteins to the translocation channel. EccD1 is the putative membrane channel through which the proteins are translocated. (B) The genomic ESX-1 locus of M. tuberculosis is shown along with the distally located espACD and espR genes. The RD1 deleted in BCG is indicated. (C) There is a recently introduced systematic nomenclature for genes of the ESX-1 locus []. The new gene names and previously used nomenclature, derived from the M. tuberculosis genome annotation, are shown.BCG: Bacille Calmette-Guérin; CFP: Culture filtrate protein; ESAT: Early secreted antigenic target; RD1: Region of difference 1.
